ubiquitin-conjugating enzyme E2 L3
KEGG ortholog K04552
Symbol: UBE2L3, UBCH7
EC: 2.3.2.23

## Pathways
* Ubiquitin mediated proteolysis (map04120)
* Parkinson disease (map05012)
* Pathways of neurodegeneration - multiple diseases (map05022)

## Functional classification
* KEGG Orthology (KO) > Brite Hierarchies > Protein families: genetic information processing > Ubiquitin system
* Enzymes > 2. Transferases > 2.3  Acyltransferases > 2.3.2  Aminoacyltransferases > 2.3.2.23  E2 ubiquitin-conjugating enzyme
* Ubiquitin system > Ubiquitin-conjugating enzymes (E2) > Ubiquitin-conjugating enzymes

## Genes in model organisms
* Homo sapiens (human): UBE2L3
* Mus musculus (house mouse): Gm10145, Gm10015, Gm11954, Ube2l3
* Drosophila melanogaster (fruit fly): Ubc84D, CG17030, Ubc10
* Caenorhabditis elegans (nematode): ubc-24, ubc-18
* Rattus norvegicus (rat): Ube2l3
* Danio rerio (zebrafish): ube2l3b, ube2l3a

## Cross-references
* GO: 0061631

## References
* David Y et al. The E2 ubiquitin-conjugating enzymes direct polyubiquitination to preferred lysines. J Biol Chem 285:8595-604 (2010) doi:10.1074/jbc.M109.089003
* Wenzel DM et al. UBCH7 reactivity profile reveals parkin and HHARI to be RING/HECT hybrids. Nature 474:105-8 (2011) doi:10.1038/nature09966
* Robinson PA et al. A human ubiquitin conjugating enzyme, L-UBC, maps in the Alzheimer's disease locus on chromosome 14q24.3. Mamm Genome 6:725-31 (1995) PMID:8563171
